Comparison of in vivo (left) and in vitro (right) signaling support to the intestinal stem cell
Epithelial and mesenchymal contribution to the niche: a safeguard for intestinal stem cell homeostasis. Nicholas R. Smith, et al. Gastroenterology. ;143(6):1426-1430. PMC3889478, F1

Comparison of in vivo (left) and in vitro (right) signaling support to the intestinal stem cell. Signaling networks between the Paneth cell and stem cell appear to be broadly conserved. However, disruption on one element of a single pathway highlights the important compensation wired into the system where in vivo environments can rely upon mesenchymal cells to maintain signaling homeostasis. Wnt, Notch and signaling pathways are key players in the balance between stem cell maintenance and differentiation.

Text mining of the figure suggests these Homo sapiens genes: WNT3, EGF, WNT6, WNT9B, WNT2B, WNT5A
Text mining of the figure suggests these Mus musculus genes: Wnt3, Egf, Wnt6, Wnt9b, Wnt2b, Wnt5a
